Curated chemical-gene interactions, Comparative Toxicogenomics Database
Organism: Mus musculus

The compound results in increased expression of mRNA:
- Acy1, Aldh3a1, Atp1b3, Ccdc85b, Cpox, Cyp2s1, Dnajb11, Fbxo21, Gpr35, Gsdmd, H6pd, Hspa4l, Kpna6, Lpin2, Mrpl37, Nphp1, Nqo1, Pla2g4a, Rbp4, Rrp1b, Slc27a2, Tiparp, Tnfaip2, Tspan7, Tspan8, Xdh (PMID 23994337)
- Cyp1a1, Socs2 (PMID 15371557)

The compound results in decreased expression of mRNA:
- Alb, Banf1, Ccdc80, Dcn, Id1 (PMID 23994337)

The compound affects the expression of mRNA:
- Cdca5, Col1a1, Zfp219 (PMID 23994337)

The compound binds to protein:
- Ahr (PMID 15371557)

The compound results in increased activity of protein:
- Cyp1a1 (PMID 1658785)

Interactions in context:
- the compound promotes the reaction [[AHR protein binds to ARNT protein] which binds to CCL20 promoter] (PMID 26259605)
- the compound promotes the reaction [[AHR protein binds to ARNT protein] which binds to FGF21 promoter] (PMID 27226639)
- the compound inhibits the reaction [CREB3L3 protein results in increased expression of FGF21 mRNA] (PMID 27226639)
- the compound inhibits the reaction [Tetrachlorodibenzodioxin results in increased activity of CYP1A1 protein] (PMID 7673247)
- the compound inhibits the reaction [Dithiothreitol results in increased expression of FGF21 mRNA] (PMID 27226639)
- the compound inhibits the reaction [Glucose deficiency results in increased expression of FGF21 mRNA] (PMID 27226639)
- the compound inhibits the reaction [PPARA protein results in increased expression of FGF21 mRNA] (PMID 27226639)
- the compound inhibits the reaction [Thapsigargin results in increased expression of FGF21 mRNA] (PMID 27226639)
- the compound inhibits the reaction [Lipopolysaccharides results in increased expression of IGH protein] (PMID 19447539)

Effects on cell and tissue processes:
- the compound affects negative regulation of cell population proliferation, in Liver, Stem Cells, Cells, Cultured (PMID 24013123)

Compound: indolo(3,2-b)carbazole (MeSH C075954)
